Sub-pathway of the HIF-1 signaling pathway identified on the basis of sub-pathway strategy
Identification of pathways significantly associated with spondyloarthropathy/ankylosing spondylitis using the sub-pathway method. Ming Ding, et al. Mol Med Rep. 2018 Oct;18(4):3825-3833. PMC6131564, Figure 4

Sub-pathway of the HIF-1 signaling pathway identified on the basis of sub-pathway strategy. Red and green nodes respectively denote long non-coding RNAs and mRNAs. HIF-1, hypoxia-inducible factor 1.

Possible Homo sapiens genes, matched automatically to the figure's text: MAP3K14, ZNF761, VPS11, EGFR, MAP2K1, EP300, HIF1A, EGLN3, IGF1R, MAPK1, MIR600HG, LINC00482, ARNT, EIF4EBP1
